Curated chemical-gene interactions, Comparative Toxicogenomics Database
Organism: Homo sapiens

The compound results in decreased expression of protein:
- ANG (PMID 3038326)
- EPO (PMID 2474097)
- F3 (PMID 22188725)
- NPPA (PMID 8112904)

The compound results in decreased activity of protein:
- ACE (PMID 20679179)
- CA2 (PMID 28126276)
- REN (PMID 18679781)

The compound results in decreased expression of protein modified form:
- AGT (PMID 2474097)

The compound results in increased expression of protein:
- REN (PMID 2994932)

Interactions in context:
- ABCC4 protein results in increased transport of the compound (PMID 17939016)
- ACE gene polymorphism affects the susceptibility to [the compound co-treated with Sodium Chloride] (PMID 20829712)
- ACE gene polymorphism inhibits the reaction [[the compound co-treated with Sodium Chloride] results in increased susceptibility to AGT protein modified form] (PMID 20829712)
- AGT gene alternative form affects the susceptibility to the compound (PMID 16685205)
- AGT protein polymorphism affects the susceptibility to the compound (PMID 12911327)
- [the compound co-treated with Sodium Chloride] results in increased susceptibility to AGT protein modified form (PMID 20829712)
- the compound inhibits the reaction [[AGT co-treated with REN] results in increased abundance of Aldosterone] (PMID 18679781)
- [Bezafibrate co-treated with the compound co-treated with Dipyridamole co-treated with Atorvastatin co-treated with Valsartan] results in decreased expression of APOE protein (PMID 19603250)
- the compound inhibits the reaction [sodium arsenite results in increased secretion of CCL2 protein] (PMID 28973481)
- the compound inhibits the reaction [sodium arsenite results in increased secretion of CXCL8 protein] (PMID 28973481)
- the compound inhibits the reaction [CYP3A4 protein results in increased oxidation of 7-benzyloxy-4-trifluoromethylcoumarin] (PMID 19299527)
- the compound inhibits the reaction [[Shiga Toxin 1 co-treated with TNF protein] results in increased activity of F3 protein] (PMID 18060435)
- GH1 protein results in increased susceptibility to the compound (PMID 12883983)
- the compound inhibits the reaction [sodium arsenite results in increased secretion of ICAM1 protein modified form] (PMID 28973481)
- the compound inhibits the reaction [IL1A protein results in increased expression of VEGFA mRNA] (PMID 17299153)
- the compound inhibits the reaction [IL1A protein results in increased expression of VEGFA protein] (PMID 17299153)
- IL6 gene polymorphism affects the susceptibility to the compound (PMID 15342284)
- [Atorvastatin co-treated with the compound] results in decreased expression of IRAK1 mRNA (PMID 20524934)
- [Atorvastatin co-treated with the compound] results in decreased expression of MIR146A (PMID 20524934)
- [Atorvastatin co-treated with the compound] results in decreased expression of MIR146B (PMID 20524934)
- [Indomethacin co-treated with the compound] results in decreased expression of REN protein (PMID 11078175)
- the compound inhibits the reaction [sodium arsenite results in increased expression of SELE protein] (PMID 28973481)
- the compound inhibits the reaction [SLC15A2 protein results in increased uptake of glycylsarcosine] (PMID 18713951)
- the compound inhibits the reaction [SLC22A12 protein results in increased uptake of Uric Acid] (PMID 21272127)
- SLCO1B1 gene polymorphism affects the abundance of the compound (PMID 21665049)
- [Atorvastatin co-treated with the compound] results in decreased expression of TLR4 mRNA (PMID 20524934)
- [Atorvastatin co-treated with the compound] results in decreased expression of TLR4 protein (PMID 20524934)
- the compound inhibits the reaction [TNF protein results in increased expression of VEGFA mRNA] (PMID 17299153)
- the compound inhibits the reaction [TNF protein results in increased expression of VEGFA protein] (PMID 17299153)
- [Atorvastatin co-treated with the compound] results in decreased expression of TRAF6 mRNA (PMID 20524934)
- the compound inhibits the reaction [VEGFA protein results in increased expression of VEGFA mRNA] (PMID 16202860, 16202860)

Effects on cell and tissue processes:
- the compound affects glomerular filtration, in Kidney (PMID 2994984)
- the compound affects glomerular filtration (PMID 18580865, 8158885)
- the compound affects glomerular filtration, in Kidney Glomerulus (PMID 8465839)
- the compound inhibits the reaction [NPPA protein results in increased glomerular filtration], in Kidney (PMID 2830188)
- the compound results in increased glomerular filtration, in Kidney Glomerulus (PMID 8743521)
- the compound results in increased lipid catabolic process (PMID 8675251)
- the compound results in decreased membrane lipid catabolic process (PMID 17222813)
- the compound inhibits the reaction [sodium arsenite results in increased monocyte activation], in Human Umbilical Vein Endothelial Cells, Monocytes (PMID 28973481)
- the compound inhibits the reaction [sodium arsenite results in increased positive regulation of angiotensin-activated signaling pathway], in Human Umbilical Vein Endothelial Cells (PMID 28973481)
- the compound inhibits the reaction [sodium arsenite results in increased positive regulation of heterotypic cell-cell adhesion], in Human Umbilical Vein Endothelial Cells, Monocytes (PMID 28973481)
- the compound inhibits the reaction [sodium arsenite results in increased positive regulation of reactive oxygen species biosynthetic process], in Human Umbilical Vein Endothelial Cells (PMID 28973481)
- the compound affects regulation of blood pressure, in Cardiovascular System (PMID 8199724, 8864777, 9021441)
- [the compound co-treated with Aspirin] results in decreased regulation of blood pressure, in Cardiovascular System (PMID 15338971)
- [the compound co-treated with Diltiazem] results in decreased regulation of blood pressure, in Cardiovascular System (PMID 9004108)
- [the compound co-treated with Hydrochlorothiazide] results in decreased regulation of blood pressure, in Cardiovascular System (PMID 10915394, 8519044)
- the compound inhibits the reaction [AGT results in increased regulation of blood pressure], in Cardiovascular System (PMID 3028957)
- the compound inhibits the reaction [EDN1 protein results in increased regulation of blood pressure], in Cardiovascular System (PMID 7721406)
- the compound results in decreased regulation of blood pressure, in Cardiovascular System (PMID 10070170, 10451039, 10601132)
- the compound results in decreased regulation of blood pressure, in Blood Vessels (PMID 15201559, 2485054, 8465839)
- Folic Acid promotes the reaction [the compound results in decreased regulation of blood pressure], in Cardiovascular System (PMID 18087553)
- [Hydrochlorothiazide co-treated with the compound] results in decreased regulation of blood pressure, in Cardiovascular System (PMID 2824570)
- Hydrochlorothiazide promotes the reaction [the compound results in decreased regulation of blood pressure], in Cardiovascular System (PMID 16331117)
- Indomethacin inhibits the reaction [the compound results in decreased regulation of blood pressure], in Cardiovascular System (PMID 12556654, 8557971, 8755685)
- [lercanidipine co-treated with the compound] results in decreased regulation of blood pressure, in Cardiovascular System (PMID 17209666)
- lercanidipine promotes the reaction [the compound results in decreased regulation of blood pressure], in Cardiovascular System (PMID 16331117)
- Nadolol promotes the reaction [the compound results in decreased regulation of blood pressure], in Cardiovascular System (PMID 1637731)
- [Nicardipine co-treated with the compound] results in decreased regulation of blood pressure, in Blood Vessels (PMID 2450244)
- Sitagliptin Phosphate affects the reaction [the compound results in decreased regulation of blood pressure], in Cardiovascular System (PMID 20679179)
- Sodium deficiency promotes the reaction [the compound inhibits the reaction [AGT results in increased regulation of blood pressure]], in Cardiovascular System (PMID 3028957)
- [the compound co-treated with Sitagliptin Phosphate] affects regulation of heart rate, in Heart (PMID 20679179)
- the compound results in decreased regulation of heart rate, in Heart (PMID 11602816)
- [Aspirin co-treated with the compound] results in decreased renal sodium excretion, in Urine (PMID 15338971)
- the compound inhibits the reaction [NPPA protein results in increased renal sodium excretion], in Kidney (PMID 2528914, 2830188)
- the compound results in increased renal sodium excretion, in Kidney (PMID 2422491, 7690092, 9853274)
- Indomethacin inhibits the reaction [the compound results in increased renal sodium excretion], in Kidney (PMID 9853274)
- the compound inhibits the reaction [AGT protein alternative form results in increased vasoconstriction], in Brachial Artery (PMID 7505360)
- the compound inhibits the reaction [AGT protein results in increased vasoconstriction], in Forearm, Blood Vessels (PMID 9049577)
- the compound results in decreased vasoconstriction, in Shoulder, Arteries (PMID 10979640)
- the compound promotes the reaction [KNG1 protein results in increased vasodilation], in Brachial Artery (PMID 7505360)
- the compound promotes the reaction [Nitroglycerin results in increased vasodilation], in Shoulder, Arteries (PMID 10979640)
- the compound results in increased vasodilation, in Kidney (PMID 2422491)

Compound: Enalapril (MeSH D004656)
